EC 1.14.99.65: 4-amino-L-phenylalanyl-[CmlP-peptidyl-carrier-protein] 3-hydroxylase (BRENDA)
Reaction: 4-amino-L-phenylalanyl-[CmlP-peptidyl-carrier-protein] + reduced acceptor + O2 = 2-(4-aminophenyl)-L-seryl-[CmlP-peptidyl-carrier-protein] + acceptor + H2O
Class: Oxidoreductases > Acting on paired donors, with incorporation or reduction of molecular oxygen > Miscellaneous
Synonyms: cmlA
MetaCyc pathways: chloramphenicol biosynthesis

Protein:
- cmlA (F2RB80); Streptomyces venezuelae, Streptomyces venezuelae DSM 40230 [Makris 2013, Makris 2010]

Substrates and products:
- CmlA contains an oxo-bridged dinuclear iron cluster. CmlA is functional in the diferrous state, and substrate L-PAPA is covalently bound to CmlP. The product is hydroxylated L-PAPA and O2 is the oxygen source; Streptomyces venezuelae, Streptomyces venezuelae DSM 40230 [Makris 2010]
- 4-amino-L-phenylalanyl-[CmlP-peptidyl-carrier-protein] + reduced acceptor + O2 -> 2-(4-aminophenyl)-L-seryl-[CmlP-peptidyl-carrier-protein] + acceptor + H2O; Streptomyces venezuelae, Streptomyces venezuelae DSM 40230 [Makris 2010]

Metals and ions:
- Iron (the diiron cluster bound in the C-terminal domain is coordinated by an acetate, three His residues, two Asp residues, one Glu residue, and a bridging oxo moiety); Streptomyces venezuelae [Makris 2013]

Crystal structure:
- to 2.7 A resolution. The C-terminal domain has the alphabetabetaalpha fold of the metallo-beta-lactamase superfamily. The N-terminal domain facilitates dimerization, and likely serves additional roles in nonribosomal peptide synthetase recognition and the regulation of O2 activation; Streptomyces venezuelae [Makris 2013]

Names used:
- cmlA; Streptomyces venezuelae [Makris 2013]

References:
[Makris 2013] Makris, T.M.; Knoot, C.J.; Wilmot, C.M.; Lipscomb, J.D. Structure of a dinuclear iron cluster-containing beta-hydroxylase active in antibiotic biosynthesis (2013), Biochemistry, 52, 6662-6671 .
[Makris 2010] Makris, T.M.; Chakrabarti, M.; Muenck, E.; Lipscomb, J.D. A family of diiron monooxygenases catalyzing amino acid beta-hydroxylation in antibiotic biosynthesis (2010), Proc. Natl. Acad. Sci. USA, 107, 15391-15396 .